Malinzi2018 - tumour-immune interaction model (BioModels BIOMD0000000809)

Publication: PMID 30537482
Annotated as: GO:0002837, DOID:162, EFO:0000311, GO:0022611

The paper describes a spatio-temporal mathematical model, in the form of a moving boundary problem, to explain cancer dormancy is developed. Created by COPASI 4.24 (Build 197) Abstract: A spatio-temporal mathematical model, in the form of a moving boundary problem, to explain cancer dormancy is developed. Analysis of the model is carried out for both temporal and spatio-temporal cases. Stability analysis and numerical simulations of the temporal model replicate experimental observations of immune-induced tumour dormancy. Travelling wave solutions of the spatio-temporal model are determined using the hyperbolic tangent method and minimum wave speeds of invasion are calculated. Travelling wave analysis depicts that cell invasion dynamics are mainly driven by their motion and growth rates. A stability analysis of the spatio-temporal model shows a possibility of dynamical stabilization of the tumour-free steady state. Simulation results reveal that the tumour swells to a dormant level.

Compartments: compartment (size 1) NCIT:C13413

Species
- Immune cell x: symbol x; initial 0.3; NCIT:C132890
- Tumour cell y: symbol y; initial 0.8; EFO:0000311
- Chemokine concentration u: symbol u; initial 1e-06; NCIT:C20466; NCIT:C41185
- Dead tumour cell ystar: symbol ystar; initial 0.1; EFO:0000311; NCIT:C28554

Reactions
1. Immune cell x logistic growth: (nothing) => Immune cell x
   rate = compartment * Function_for_x_logistic_growth(phi_1, x, phi_2)
   GO:0040007
2. Immune cell x proliferation: (nothing) => Immune cell x
   modifier: Tumour cell y (raises the rate)
   rate = compartment * Function_for_x_proliferation(delta, x, y, gamma)
3. Immune cell x immune inactivation: Immune cell x => (nothing)
   modifier: Tumour cell y (raises the rate)
   rate = compartment * Function_for_x_immune_inactivation(nu_1, x, y)
4. Tumour cell y logistic growth: (nothing) => Tumour cell y
   rate = compartment * Function_for_y_logistic_growth(sigma_1, y, sigma_2)
   GO:0040007
5. Tumour cell y tumour lysis: Tumour cell y => (nothing)
   modifier: Immune cell x (raises the rate)
   rate = compartment * Function_for_y_tumour_lysis(nu_2, x, y)
6. Chemokine concentration u production: (nothing) => Chemokine concentration u
   modifiers: Immune cell x (raises the rate), Tumour cell y (raises the rate)
   rate = compartment * Function_for_u_production(nu_3, x, y)
7. Chemokine concentration u decay: Chemokine concentration u => (nothing)
   rate = compartment * Function_for_u_decay(myu_1, u)
8. Dead tumour cell ystar formation: (nothing) => Dead tumour cell ystar
   modifiers: Immune cell x (raises the rate), Tumour cell y (raises the rate)
   rate = compartment * Function_for_y__formation(x, y, rho)
9. Dead tumour cell ystar decay: Dead tumour cell ystar => (nothing)
   rate = compartment * Function_for_y__decay(myu_2, ystar)

Rules and equations
- d(R)/dt = R * (sigma_1 * y * (1 - sigma_2 * y) - myu_2 * ystar) / (y + ystar - 1) / 3

Functions
- Function_for_x_logistic_growth(phi_1, x, phi_2) = phi_1 * x * (1 - phi_2 * x)
- Function_for_x_proliferation(delta, x, y, gamma) = delta * x * y / (gamma + x)
- Function_for_x_immune_inactivation(nu_1, x, y) = nu_1 * x * y
- Function_for_y_logistic_growth(sigma_1, y, sigma_2) = sigma_1 * y * (1 - sigma_2 * y)
- Function_for_y_tumour_lysis(nu_2, x, y) = nu_2 * x * y
- Function_for_u_production(nu_3, x, y) = nu_3 * x * y
- Function_for_u_decay(myu_1, u) = myu_1 * u
- Function_for_y__formation(x, y, rho) = rho * x * y
- Function_for_y__decay(myu_2, ystar) = myu_2 * ystar

Parameters
R = 0.8; phi_1 = 1.3398; phi_2 = 0.25; delta = 3.0218; nu_1 = 0.00218; sigma_1 = 0.3; sigma_2 = 0.5; nu_2 = 0.7279; nu_3 = 300; myu_1 = 1; rho = 0.1; myu_2 = 0.24
gamma = 2.02